L-leucine biosynthesis in Clavibacter sepedonicus (Clavibacter michiganensis subsp. sepedonicus)

Class: Amino-acid biosynthesis

Sub-pathway: L-leucine from 3-methyl-2-oxobutanoate
Step 1 of 4: 2-isopropylmalate synthase, gene leuA (CMS1727), UniProt B0RCQ8, EC 2.3.3.13
  3-methyl-2-oxobutanoate + acetyl-CoA + H2O = (2S)-2-isopropylmalate + CoA + H(+) [RHEA:21524]
  Cofactors: Mg(2+)
  Location: Cytoplasm
  Function: Catalyzes the condensation of the acetyl group of acetyl-CoA with 3-methyl-2-oxobutanoate (2-ketoisovalerate) to form 3-carboxy-3-hydroxy-4-methylpentanoate (2-isopropylmalate).
  Evidence for the pathway: by sequence model
Step 2 of 4: 3-isopropylmalate dehydratase small subunit, gene leuD (CMS2051), UniProt B0REY1, EC 4.2.1.33
  (2R,3S)-3-isopropylmalate = (2S)-2-isopropylmalate [RHEA:32287]
  Function: Catalyzes the isomerization between 2-isopropylmalate and 3-isopropylmalate, via the formation of 2-isopropylmaleate.
  Evidence for the pathway: by sequence model
Step 3 of 4: 3-isopropylmalate dehydrogenase, gene leuB (CMS1424), UniProt B0RIP4, EC 1.1.1.85
  (2R,3S)-3-isopropylmalate + NAD(+) = 4-methyl-2-oxopentanoate + CO2 + NADH [RHEA:32271]
  Cofactors: Mg(2+), Mn(2+)
  Location: Cytoplasm
  Evidence for the pathway: by sequence model
